Candidate Homo sapiens genes, from OCR of the figure and alias matching: SOD1, SOD2, SOD3, MAPK1, MAPK3, MAPK11, MAPK12, MAPK13, MAPK14, MAPK8, MAPK9, MAPK10, NFKB1, KRAS, HRAS, NRAS, DCT, ZHX2, ARAF, BRAF, RAF1, TNF, CRK, AIMP2, GRAP2, AHSA1, POLDIP2, EPHB2, MITF, STAG1

Caption: Therapeutic mechanism of salvianolic acid B diagram (salvianolic acid B may inhibit melanin synthesis by increasing the activity of SOD and GSH-Px, reducing the production of ROS, modulating the MAPK signaling pathway to reduce the activity of ERK, JNK, or p38, and down-regulating the expression of MITF, or modulating the NF-kB signaling pathway to down-regulate the expression of pro-inflammatory cytokines, such as TNF-α, to regulate inflammatory responses, which may inhibit the activity of melanocytes and decrease the melanin synthesis)
Paper: Effective Components
of Panax notoginseng–Salvia miltiorrhiza in the
Treatment of Melasma and Its Experimental Study. Yunxia Wei, et al. ACS Omega. 2025 Jan 28;10(3). PMC11780428, F10
Pathway figure: Effective Components of Panax notoginseng–Salvia miltiorrhiza in the Treatment of Melasma and Its Experimental Study
